T-box(Trp) regulon
Streptococcus sanguinis SK36, RegPrecise 3

Biological process: Amino acid metabolism
Effector: Trp-tRNA
Regulator family: RF00230
Regulog: T-box(Trp) - Streptococcaceae
Regulator type: RNA regulatory element
Size: 9 genes in 3 operons
Method: comparative genomics reconstruction; positions are relative to the first gene's start codon

Regulated operons:
- trpE-trpG-trpD-trpC-trpF-trpB-trpA. Element: AATACCCAGCAGAAG... at -404 (score 80.9). Genes: trpE (SSA_0632): Anthranilate synthase, aminase component (EC 4.1.3.27) # TrpAa; trpG (SSA_0633): Anthranilate synthase, amidotransferase component (EC 4.1.3.27) @ Para-aminobenzoate synthase, amidotransferase component (EC 2.6.1.85) # TrpAb@PabAb; trpD (SSA_0634): Anthranilate phosphoribosyltransferase (EC 2.4.2.18); trpC (SSA_0635): Indole-3-glycerol phosphate synthase (EC 4.1.1.48); trpF (SSA_0636): Phosphoribosylanthranilate isomerase (EC 5.3.1.24); trpB (SSA_0637): Tryptophan synthase beta chain (EC 4.2.1.20); trpA (SSA_0638): Tryptophan synthase alpha chain (EC 4.2.1.20).
- trpX. Element: AAAATATAGGAAATT... at -359 (score 83.3). Genes: trpX (SSA_0908): Predicted ABC transporter for tryptophane, substrate-binding protein TrpX.
- trpB2. Element: TAAATCATCAGAAAA... at -289 (score 101.6). Genes: trpB2 (SSA_0631): Tryptophan synthase beta chain (EC 4.2.1.20).
